Pathway figure: Immune evasion of ROS through antioxidant defense in cancer survival
Paper: Reactive Oxygen Species: A Key Constituent in Cancer Survival. Seema Kumari, et al. Biomark Insights. 2018;13:1177271918755391. PMC5808965, F3
Candidate Mus musculus genes, from OCR of the figure and alias matching: oh, H20, rh, Keap1, Maf, 106821731

Caption: Immune evasion of ROS through antioxidant defense in cancer survival. (A) H2O2 generated in the matrix can oxidize biomolecules including proteins, lipid membrane, and DNA-generating alkoxy radical by Fenton reaction. H2O2 generated can be converted to HO2 by catalase, glutathione peroxidase. Glutathione exists in reduced form as GSH in the enzyme glutathione peroxidase and gets oxidized (GSSG) in the process of reduction of H2O2. Oxidized glutathione (GSSG) is reduced by glutathione reductase, which obtains its equivalents NADPH from HMP shunt. (B) Nrf2-ARE pathway activation takes place when cell is subjected to oxidative stress. In the cytoplasm, Nrf2 is constitutively bound to Keap1 form in the form of dimer—Nrf2-Keap1. During oxidative stress, Nrf2 is released from Keap1, hence allowing the transcriptional factor Nrf2 to translocate to the nucleus. Nrf2 in MAF family proteins binds with ARE-regulated genes. This activates antioxidant enzymes, pro-inflammatory response, and cell survival. ARE indicates antioxidant responsive element; HMP, hexose monophosphate; ROS, reactive oxygen species.
